Caption: Plausible mechanistic pathway for the synthesis of 7-azaindoles.
Paper: Recent developments and trends in the iron- and cobalt-catalyzed Sonogashira reactions. Surendran Amrutha, et al. Beilstein J Org Chem. 2022;18:262-285. PMC8919418, S19
Pathway figure: Recent developments and trends in the iron- and cobalt-catalyzed Sonogashira reactions
